Rhpn2: innate immunity interactions
Curated in InnateDB. Organism: Mus musculus.

Rhpn2 interacts with Irf8 (physical association; Rhpn2 dna). chromatin immunoprecipitation array, macrophage, ascites, PMID 21731497